ARA2 (SGD:S000004644)
Organism: Saccharomyces cerevisiae S288C
Type: Gene Ontology causal activity model

Annotated activities:
- ARA2 has D-arabinose 1-dehydrogenase [NAD(P)+] activity [mutant phenotype: PMID 17097644]
- ARA2 acts in dehydro-D-arabinono-1,4-lactone biosynthetic process [mutant phenotype: PMID 17097644]
Other statements:
- D-arabinose 1-dehydrogenase [NAD(P)+] activity